GNA14-p115RhoGEF complex

Organism: Homo sapiens

Subunits:
Rho guanine nucleotide exchange factor 1 (ARHGEF1, UniProt Q92888). Seems to play a role in the regulation of RhoA GTPase by guanine nucleotide-binding alpha-12 (GNA12) and alpha-13 (GNA13) subunits. Acts as GTPase-activating protein (GAP) for GNA12 and GNA13, and as guanine nucleotide exchange factor (GEF) for RhoA GTPase. Activated G alpha 13/GNA13 stimulates the RhoGEF activity through interaction with the RGS-like domain. This GEF activity is inhibited by binding to activated GNA12
Guanine nucleotide-binding protein subunit alpha-14 (GNA14, UniProt O95837). Guanine nucleotide-binding proteins (G proteins) are involved as modulators or transducers in various transmembrane signaling systems